MNXR137143: Aminopeptidase

Reaction: L-alanine (MNXM1105732) + L-glutamate (MNXM741173) = Ala L glu L (MNXM8263) + H2O (WATER)
Not balanced or not checked.

The same reaction in each source database:
- BiGG AMPEP5 (Aminopeptidase): L-Alanine + L-Glutamate = H2O H2O + Ala L glu L C8H13N2O5
- ModelSEED rxn12640 (methionyl aminopeptidase; MEAMP1(ala-glu); aminopeptidase): H2O + ala-L-glu-L = L-Glutamate + L-Alanine
